Organism: Acidovorax sp. (strain JS42)

Member: 3-demethoxyubiquinol 3-hydroxylase, gene coq7 (Ajs_0681), UniProt A1W3V1, EC 1.14.99.60
  a 5-methoxy-2-methyl-3-(all-trans-polyprenyl)benzene-1,4-diol + AH2 + O2 = a 3-demethylubiquinol + A + H2O [RHEA:50908]
  Cofactors: Fe cation
  Location: Cell membrane; Peripheral membrane protein
  Function: Catalyzes the hydroxylation of 2-nonaprenyl-3-methyl-6-methoxy-1,4-benzoquinol during ubiquinone biosynthesis.
  Evidence for the pathway: by sequence model
Member: 4-hydroxybenzoate octaprenyltransferase, gene ubiA (Ajs_0380), UniProt A1W307, EC 2.5.1.39
  all-trans-octaprenyl diphosphate + 4-hydroxybenzoate = 4-hydroxy-3-(all-trans-octaprenyl)benzoate + diphosphate [RHEA:27782]
  Cofactors: Mg(2+)
  Location: Cell inner membrane; Multi-pass membrane protein
  Evidence for the pathway: by sequence model
Regulator: Probable protein kinase UbiB, gene ubiB (Ajs_0870), UniProt A1W4D7, EC 2.7.-.-
  Location: Cell inner membrane; Single-pass membrane protein
  Function: Is probably a protein kinase regulator of UbiI activity which is involved in aerobic coenzyme Q (ubiquinone) biosynthesis.

Pathway: ubiquinone biosynthesis (cofactor biosynthesis) in Acidovorax sp. (strain JS42).
